Pathway figure: Integrative Modeling of Cancer-Type-Specific Hippo Regulatory Networks
Paper: Comprehensive Molecular Characterization of the Hippo Signaling Pathway in Cancer. Yumeng Wang, et al. Cell Rep. 2018 Oct 30;25(5):1304-1317.e5. PMC6326181, F7
Candidate Homo sapiens genes, from OCR of the figure and alias matching: YAP1, TEAD1, TEAD2, TEAD4, TEAD3, TAOK2, TAOK3, TAOK1, LATS1, MOB1A, LATS2, MOB1B, NF2, STK3, STK4, WWC1, FRMD6, SAV1, CDKN2A, ATRX, CIC, EGFR, MYCN, IGF1R, IDH1, ATM, APC, SMAD4, MCL1, ERBB2, IKZF2, RNF43, PTEN, KRAS, RB1, ARID1A, ZNF217, SOX2, TP53

Caption: (A) Workflow of integration modeling based on elastic net regression. For each cancertype, somatic mutation, SCNA, mRNA expression, DNA methylation, and RPPA protein expression data of 19 Hippo core genes, and cancer-specific predicted miRNA regulators were used as features to build an elastic net regression model to predict YAP/TAZ target score. In parallel, the modeling for cancer-type-specific significantly mutated genes and SCNAs were carried out. After 100 rounds of 10-fold cross-validation, the best model yielding the lowest mean squared error was selected, and the top five weighted predictors were used to construct the Hippo regulatory network.(B) Hippo regulatory networks of the nine cancer types with YAP/TAZ target scores that showed significant survival correlations. Each color depicts a molecular data type, and each shape depicts a molecular type. Blue line depicts negative regulations, and red line depicts positive regulations.See also .
